MNXR123026: reaction in the MetaNetX namespace

Reaction: (25R)-5beta-cholestane-3alpha,7alpha,26-triol (MNXM1103845) + 2 H(+) (MNXM1) + O2 (MNXM735438) + 2 a reduced  adrenodoxin (MNXM804) = (25R)-3alpha,7alpha-dihydroxy-5beta-cholestan-26-al (MNXM1174) + 2 an oxidized adrenodoxin (MNXM1195) + 2 H2O (WATER)
Mass and charge balanced.

The same reaction in each source database:
- MetaCyc RXN-9843: (25R)-5beta-cholestane-3alpha,7alpha,26-triol + 2 a reduced  adrenodoxin + 2 H+ + dioxygen => (25R)-3alpha,7alpha-dihydroxy-5beta-cholestan-26-al + 2 an oxidized adrenodoxin + 2 H2O
- ModelSEED rxn44623: O2 + 2 H+ + (25R)-5beta-cholestane-3alpha,7alpha,26-triol + 2 Reduced-adrenal-ferredoxins = 2 H2O + (25R)-3alpha,7alpha-dihydroxy-5beta-cholestan-26-al + 2 Oxidized-adrenal-ferredoxins
